MNXR140514: protein-N(pi)-phosphohistidine--L-sorbose phosphotransferase

Reaction: an [HPr protein]-Npi-phospho-L-histidine (MNXM162243) [side 1] + 2 H(+) (MNXM1) [side 1] + keto-L-sorbose (MNXM59041) [side 2] = an [HPr]-L-histidine (MNXM162244) [side 1] + L-sorbose 1-phosphate (MNXM722989) [side 1]
Mass and charge balanced. Transport between compartments.
Compounds:
- an [HPr protein]-Npi-phospho-L-histidine (MNXM162243; metacycM:Hpr-pi-phospho-L-histidines), C6H6N3O4P*2, charge -2, SMILES [*]N[C@@H](CC1=CN=CN1P(=O)([O-])[O-])C([*])=O
- H(+) (MNXM1; mnx:PROTON), H, charge 1, SMILES [H+]
- keto-L-sorbose (MNXM59041; chebi:13172), C6H12O6, charge 0, SMILES O=C(CO)[C@@H](O)[C@H](O)[C@@H](O)CO
- an [HPr]-L-histidine (MNXM162244; metacycM:Hpr-Histidine), C6H7N3O*2, charge 0, SMILES [*]N[C@@H](CC1=CNC=N1)C([*])=O
- L-sorbose 1-phosphate (MNXM722989; chebi:38342), C6H13O9P, charge 0, SMILES O=C(COP(=O)(O)O)[C@@H](O)[C@H](O)[C@@H](O)CO
EC numbers: 2.7.1.206 (protein-N(pi)-phosphohistidine--L-sorbose phosphotransferase)

The same reaction in each source database:
- MetaCyc RXN-15172: an [HPr protein]-Npi-phospho-L-histidine [inside] + keto-L-sorbose [outside] => keto-L-sorbose 1-phosphate [inside] + an [HPr]-L-histidine [inside]
